Left side:
- (E)-propyltryptazolone [(E)-proyltryptazolone]: CHEBI:747685; formula C15H14N2O2, charge 0
Right side:
- (Z)-proyltryptazolone: CHEBI:747686; formula C15H14N2O2, charge 0
Status: preliminary, chemically balanced.

Literature: PMID:41429352, PMID:34099916

These participants make up RHEA:89283: (E)-propyltryptazolone = (Z)-proyltryptazolone
Cross-references: MetaCyc RXN-25777
Comment: This reaction can occur spontaneously. No direct experimental evidence.
Specific form of: an (E)-alkyltryptazolone = an (Z)-alkyltryptazolone (RHEA:88379)
